Ortholog: MetJ family transcriptional regulator, methionine regulon repressor
KEGG ortholog K03764
Symbol: metJ

Functional classification
* KEGG Orthology (KO) > Brite Hierarchies > Protein families: genetic information processing > Transcription factors
* Transcription factors > Prokaryotic type > Ribbon-helix-helix > Other families

Genes in model organisms
* Escherichia coli K-12 MG1655: metJ

Cross-references
* COG: COG3060

References
* Saint-Girons I et al. Structure and autoregulation of the metJ regulatory gene in Escherichia coli. J Biol Chem 259:14282-5 (1984) PMID:6094549
